Reaction: UDP + GlcNac-fucosylated-proteins = UDP-N-acetyl-alpha-D-glucosamine + fucosylated-protein
Not balanced or not checked.
Compounds:
- UDP (MNXM1102128; chebi:58223), C9H11N2O12P2, charge -3, SMILES O=C1C=CN([C@@H]2O[C@H](COP(=O)([O-])OP(=O)([O-])[O-])[C@@H](O)[C@H]2O)C(=O)N1
- GlcNac-fucosylated-proteins (MNXM18094; seedM:cpd27158)
- UDP-N-acetyl-alpha-D-glucosamine (MNXM1104529; chebi:57705), C17H25N3O17P2, charge -2, SMILES CC(=O)N[C@H]1[C@@H](OP(=O)([O-])OP(=O)([O-])OC[C@H]2O[C@@H](N3C=CC(=O)NC3=O)[C@H](O)[C@@H]2O)O[C@H](CO)[C@@H](O)[C@@H]1O
- fucosylated-protein (MNXM17933; seedM:cpd28493)

The same reaction in each source database:
- ModelSEED: UDP-N-acetylglucosamine + fucosylated-protein = UDP + GlcNac-fucosylated-proteins

Names: UDP-D-GlcNAc:O-L-fucosylpeptide 3-beta-N-acetyl-D-glucosaminyltransferase; 2.4.1.222-RXN.c; O-fucosylpeptide 3-beta-N-acetylglucosaminyltransferase; O-fucosylpeptide beta-1,3-N-acetylglucosaminyltransferase
EC numbers: 2.4.1.222 (O-fucosylpeptide 3-beta-N-acetylglucosaminyltransferase)
Source identifiers: ModelSEED rxn17571
MetaNetX MNXR196460
